Reaction: PMF [side 1] + (R)-acetoin [side 1] = PMF [side 2] + (R)-acetoin [side 2]
Mass and charge balanced. Transport between compartments.
Compounds:
- PMF (MNXM01; mnx:PMF), H, charge 1, SMILES [H+]
- (R)-acetoin (MNXM664; chebi:15686), C4H8O2, charge 0, SMILES CC(=O)[C@@H](C)O

The same reaction in each source database:
- BiGG: H+ [cytosol] + R  Acetoin C4H8O2 [cytosol] = H+ [extracellular] + R  Acetoin C4H8O2 [extracellular]
- BiGG: H+ [cytosol] + R  Acetoin C4H8O2 [cytosol] = H+ [periplasm] + R  Acetoin C4H8O2 [periplasm]

Names: R acetoin transport via proton symport periplasm

Source identifiers: BiGG ACTNt2r, BiGG ACTNtpp
MetaNetX MNXR95426
